Pathway figure: a Epidermal growth factor receptor (EGFR) family and its targeting molecules
Paper: Molecular imaging of EGFR/HER2 cancer biomarkers by protein MRI contrast agents. Jingjuan Qiao, et al. J Biol Inorg Chem. ;19(2):259-270. PMC3931309, F1

Caption: a Epidermal growth factor receptor (EGFR) family and its targeting molecules. All the members in EGFR family have an extracellular domain (ECD), a transmembrane domain, and an intracellular domain. HER2 is the one member that does not have a natural ligand for the ECD, and tends to form a dimer with other members. With some ligand binding in the ECD of either member in the former dimer, the inner kinase pathway may be activated, which will promote cell proliferation and angiogenesis. b Expression levels of EGFR and HER2 in various breast and ovarian cancer cells. c Current clinical diagnostic methods for patient selection. IHC immunohistochemistry
